Relations of Homo sapiens FOXJ3 in Comparative Toxicogenomics Database, through Pathway Commons

FOXJ3 is affected by 2-methylcholine [PMID 21179406]; Aflatoxin B2 alpha [PMID 30157460]; FR900359 [PMID 37730182]; aflatoxin B1 [PMID 30157460]; all-trans-retinoic acid [PMID 33167477]; aristolochic acid A [PMID 33212167]; benzo[a]pyrene [PMID 27901495]; benzo[a]pyrene diol epoxide I [PMID 19150397]; bisphenol A [PMID 31601247]; cadmium atom [PMID 35301059]; coumarin [PMID 35688186]; cyclosporin A [PMID 25562108]; deguelin [PMID 33512557]; doxorubicin [PMID 29803840]; geraniol [PMID 27683099]; leflunomide [PMID 28988120]; menadione [PMID 20044591]; methotrexate [PMID 25339124]; phenobarbital [PMID 19159669]; silicon dioxide [PMID 25351596]; sunitinib [PMID 31533062]; valproic acid [PMID 23179753, 25979313].